Organism: Severe acute respiratory syndrome coronavirus 2

Components:
rep processed chain (Replicase polyprotein 1ab, UniProt P0DTD1-PRO_0000449621)
rep processed chain (Replicase polyprotein 1ab, UniProt P0DTD1-PRO_0000449622)
rep processed chain (Replicase polyprotein 1ab, UniProt P0DTD1-PRO_0000449624)

Disease: Severe acute respiratory syndrome (SARS) [EFO:0000694]: A viral respiratory infection caused by the SARS coronavirus. It is transmitted through close person-to-person contact. It is manifested with high fever, headache, dry cough and myalgias. It may progress to pneumonia and cause death.
EC: 3.4.22.69, 3.4.19.12
Rhea reactions: RHEA:13065
Reactome: R-COV-9694728
Evidence: biological system reconstruction evidence based on inference from background scientific knowledge used in manual assertion (ECO:0005547)
References: PMID 32015508, PMID 31987001, PMID 23943763

Complex: SARS-CoV-2 NSP3-NSP4-NSP6 complex
Complex Portal accession: CPX-5691

Complex of the SARS-CoV-2 coronavirus involved in replication. Potentially acts by inducing rearrangement of the host membranes to form double-membrane vesicles which may form a framework for viral genome replication by localizing and concentrating the necessary factors and possibly providing protection from host cell defenses. The multi-spanning transmembrane domains in nsp3, nsp4 and nsp6 may serve as a scaffold for the assembly of the membrane-associated replication/transcription complex (RTC), a large multisubunit assembly that is comprised of more than a dozen proteins.

Properties: The luminal loops of nsp3 and nsp4 are required to initiate rearrangement of the ER membrane and produce the double-membrane vesicles.

Gene Ontology: host cell membrane (GO:0033644); viral RNA genome replication (GO:0039694); viral replication complex formation and maintenance (GO:0046786)